Caption: Feedback mechanisms mediated by the extracellular cAMP–adenosine cascade. Activation of receptors coupled to Gs protein (GsPCR) leads to stimulation of adenylyl cyclase (AC) and increased generation of cAMP, which may elicit localized cellular response via activation of effectors such as PKA or Epac (A,B), which are organized in microdomains via anchoring proteins, such as AKAP. cAMP may be hydrolyzed by intracellular phosphodiesterases (PDEs) or may leave the cell via multidrug resistance proteins (MRPs). Outside the cell, ecto-PDE and ecto-5′nucleotidase sequentially convert cAMP to AMP and adenosine (ADO), which may activate Gs-coupled A2A/A2B(A) or Gi-coupled A1/A3(B) receptors, increasing or attenuating cAMP production, respectively. In addition, activation of receptors coupled to Gi protein (GiPCR) results in inhibition of Gi-sensitive ACs reducing both generation and eﬄux of cAMP (C), with consequent loss of autocrine/paracrine feedback signaling of extracellular cAMP.
Paper: New perspectives in signaling mediated by receptors coupled to stimulatory G protein: the emerging significance of cAMP eﬄux and extracellular cAMP-adenosine pathway. Rosely O. Godinho, et al. Front Pharmacol. 2015;6:58. PMC4373373, FIGURE 1
Pathway figure: Feedback mechanisms mediated by the extracellular cAMP–adenosine cascade
